Left side:
- an L-alpha-amino acid [L-α-amino acid zwitterion] (inside): CHEBI:59869; formula C2H4NO2R, charge 0; SMILES *[C@H]([NH3+])C(=O)[O-]
- L-kynurenine [L-kynurenine zwitterion] (outside): CHEBI:57959; formula C10H12N2O3, charge 0; SMILES Nc1ccccc1C(=O)C[C@H]([NH3+])C(=O)[O-]
Right side:
- an L-alpha-amino acid [L-α-amino acid zwitterion] (outside): CHEBI:59869; formula C2H4NO2R, charge 0; SMILES *[C@H]([NH3+])C(=O)[O-]
- L-kynurenine [L-kynurenine zwitterion] (inside): CHEBI:57959; formula C10H12N2O3, charge 0; SMILES Nc1ccccc1C(=O)C[C@H]([NH3+])C(=O)[O-]
Reaction SMILES (left to right): *[C@H]([NH3+])C(=O)[O-].NC1=CC=CC=C1C(=O)C[C@H]([NH3+])C(=O)[O-]>>*[C@H]([NH3+])C(=O)[O-].NC1=CC=CC=C1C(=O)C[C@H]([NH3+])C(=O)[O-]
Status: approved, transport across a membrane, chemically balanced.

Enzymes curated in Swiss-Prot (3 proteins, 3 organisms):
- Homo sapiens (Human): SLC7A11, Cystine/glutamate transporter (Q9UPY5; experimental; PMID:35245456)
- Mus musculus (Mouse): Slc7a11, Cystine/glutamate transporter (Q9WTR6; by similarity)
- Pongo abelii (Sumatran orangutan) (Pongo pygmaeus abelii): SLC7A11, Cystine/glutamate transporter (Q5RAG7; by similarity)

Literature: PMID:29773791, PMID:35245456

These participants make up RHEA:71191: an L-alpha-amino acid(in) + L-kynurenine(out) = an L-alpha-amino acid(out) + L-kynurenine(in)
General form of 1 reaction(s):
- L-kynurenine(out) + L-tryptophan(in) = L-kynurenine(in) + L-tryptophan(out) (RHEA:71183)
